serine beta-lactamase-like protein LACTB, mitochondrial
KEGG ortholog K17382
Symbol: LACTB

Functional classification:
* KEGG Orthology (KO) > Brite Hierarchies > Protein families: metabolism > Peptidases and inhibitors
* Peptidases and inhibitors > Serine peptidases > Family S12: D-Ala-D-Ala carboxypeptidase B family

Genes in model organisms:
* Homo sapiens (human): LACTB
* Mus musculus (house mouse): Lactb
* Caenorhabditis elegans (nematode): lact-9
* Rattus norvegicus (rat): Lactb
* Danio rerio (zebrafish): lactb

References:
* Polianskyte Z et al. LACTB is a filament-forming protein localized in mitochondria. Proc Natl Acad Sci U S A 106:18960-5 (2009) doi:10.1073/pnas.0906734106
* Smith TS et al. Identification, genomic organization, and mRNA expression of LACTB, encoding a serine beta-lactamase-like protein with an amino-terminal transmembrane domain. Genomics 78:12-4 (2001) doi:10.1006/geno.2001.6643
